Organism: Homo sapiens

Subunits
Transcription initiation factor IIA subunit 1 (GTF2A1, UniProt P52655). TFIIA is a component of the transcription machinery of RNA polymerase II and plays an important role in transcriptional activation. TFIIA in a complex with TBP mediates transcriptional activity.
Transcription initiation factor IIA subunit 2 (GTF2A2, UniProt P52657). TFIIA is a component of the transcription machinery of RNA polymerase II and plays an important role in transcriptional activation. TFIIA in a complex with TBP mediates transcriptional activity.
Transcription initiation factor IIB (GTF2B, UniProt Q00403). General factor that plays a major role in the activation of eukaryotic genes transcribed by RNA polymerase II.
Transcription initiation factor TFIID subunit 1 (TAF1, UniProt P21675), EC 2.3.1.48; 2.7.11.1. Largest component and core scaffold of the TFIID basal transcription factor complex. Contains novel N- and C-terminal Ser/Thr kinase domains which can autophosphorylate or transphosphorylate other transcription factors. Phosphorylates TP53 on 'Thr-55' which leads to MDM2-mediated degradation of TP53. Phosphorylates GTF2A1 and GTF2F1 on Ser residues. Possesses DNA- binding activity. Essential for progression of the G1 phase of the cell cycle
Transcription initiation factor TFIID subunit 10 (TAF10, UniProt Q12962). TAFs are components of the transcription factor IID (TFIID) complex, PCAF histone acetylase complex and TBP-free TAFII complex (TFTC). TIIFD is a multimeric protein complex that plays a central role in mediating promoter responses to various activators and repressors.
Transcription initiation factor TFIID subunit 11 (TAF11, UniProt Q15544). Core TAFII present in both of the previously described TFIID species which either lack or contain TAFII30 (TFIID alpha and TFIID beta respectively).
Transcription initiation factor TFIID subunit 12 (TAF12, UniProt Q16514). TAFs are components of the transcription factor IID (TFIID) complex, PCAF histone acetylase complex and TBP-free TAFII complex (TFTC). TAFs components-TIIFD are essential for mediating regulation of RNA polymerase transcription.
Transcription initiation factor TFIID subunit 13 (TAF13, UniProt Q15543). TFIID beta-specific TAFII.
Transcription initiation factor TFIID subunit 2 (TAF2, UniProt Q6P1X5). Transcription factor TFIID is one of the general factors required for accurate and regulated initiation by RNA polymerase II. TFIID is a multimeric protein complex that plays a central role in mediating promoter responses to various activators and repressors. It requires core promoter-specific cofactors for productive transcription stimulation. TAF2 stabilizes TFIID binding to core promoter.
Transcription initiation factor TFIID subunit 3 (TAF3, UniProt Q5VWG9). Transcription factor TFIID is one of the general factors required for accurate and regulated initiation by RNA polymerase II. TFIID is a multimeric protein complex that plays a central role in mediating promoter responses to various activators and repressors. Required in complex with TBPL2 for the differentiation of myoblasts into myocytes. The complex replaces TFIID at specific promoters at an early stage in the differentiation process.
Transcription initiation factor TFIID subunit 4 (TAF4, UniProt O00268). Makes part of TFIID is a multimeric protein complex that plays a central role in mediating promoter responses to various activators and repressors. Potentiates transcriptional activation by the AF-2S of the retinoic acid, vitamin D3 and thyroid hormone
Transcription initiation factor TFIID subunit 5 (TAF5, UniProt Q15542). TAFs are components of the transcription factor IID (TFIID) complex, PCAF histone acetylase complex and TBP-free TAFII complex (TFTC). TAFs components-TIIFD are essential for mediating regulation of RNA polymerase transcription. TAF5/TAFII100 interacts strongly with the histone H4-related TAF6/TAFII80 and the histone H3-related TAF9/TAFII31, as well as a stable complex comprised of both TAF5/TAFII80 and TAF6/TAFII31. Apparently weaker interactions of TAF5/TAFII100 with TBP, TAF1/TAFII250, TAF11/TAFII28, and TAF12/TAFII20, but not TAF7/TAFII55, also have been observed.
Transcription initiation factor TFIID subunit 6 (TAF6, UniProt P49848). TAFs are components of the transcription factor IID (TFIID) complex, PCAF histone acetylase complex and TBP-free TAFII complex (TFTC). TIIFD is multimeric protein complex that plays a central role in mediating promoter responses to various activators and repressors.
Transcription initiation factor TFIID subunit 7 (TAF7, UniProt Q15545). Functions as a component of the DNA-binding general transcription factor complex TFIID, a multimeric protein complex that plays a central role in mediating promoter responses to various activators and repressors. Present in both of the previously described TFIID species which either lack or contain TAFII30 (TFIID alpha and TFIID beta respectively).
Transcription initiation factor TFIID subunit 9 (TAF9, UniProt Q16594). Essential for cell viability. TAF9 and TAF9B are involved in transcriptional activation as well as repression of distinct but overlapping sets of genes. May have a role in gene regulation associated with apoptosis. TAFs are components of the transcription factor IID (TFIID) complex, the TBP-free TAFII complex (TFTC), the PCAF histone acetylase complex and the STAGA transcription coactivator-HAT complex. TFIID or TFTC are essential for the regulation of RNA polymerase II-mediated transcription.
TATA-box-binding protein (TBP, UniProt P20226). General transcription factor that functions at the core of the DNA-binding multiprotein factor TFIID. Binding of TFIID to the TATA box is the initial transcriptional step of the pre-initiation complex (PIC), playing a role in the activation of eukaryotic genes transcribed by RNA polymerase II. Component of the transcription factor SL1/TIF-IB complex, which is involved in the assembly of the PIC (preinitiation complex) during RNA polymerase I-dependent transcription. The rate of PIC formation probably is primarily dependent on the rate of association of SL1 with the rDNA promoter. SL1 is involved in stabilization of nucleolar transcription factor 1/UBTF on rDNA.

Enzyme or complex: DAB complex